Neutrophil cytosol factor 1 (gene NCF1, UniProt P14598, HMDBP02126); also called 47 kDa autosomal chronic granulomatous disease protein, 47 kDa neutrophil oxidase factor, NCF-1, NCF-47K, Neutrophil NADPH oxidase factor 1, Nox organizer 2, Nox-organizing protein 2, SH3 and PX domain-containing protein 1A, p47-phox

Organism: Homo sapiens
Type: enzyme
Location: Cytoplasm
General function: Involved in protein binding
Specific function: NCF2, NCF1, and a membrane bound cytochrome b558 are required for activation of the latent NADPH oxidase (necessary for superoxide production)
Domains: PX (PF00787), SH3_1 (PF00018), p47_phox_C (PF08944)

Associated metabolites
NADPH

Gene Ontology
Function: phospholipid binding; lipid binding; protein binding; binding; phosphoinositide binding
Process: cellular process; cell communication

References
PMID 14702039, PMID 15489334, PMID 12853948, PMID 19718658, PMID 19367720, PMID 12716910, PMID 2550933, PMID 2547247, PMID 2398896, PMID 9329953, PMID 10772875, PMID 11740866, PMID 7581362, PMID 2011585, PMID 8089108, PMID 12023963, PMID 16052631, PMID 11373621, PMID 11133775